quercetin-3,3'-bissulfate 7-sulfotransferase
Rhea reaction RHEA:21860

Enzyme classification: EC 2.8.2.28, quercetin-3,3'-bissulfate 7-sulfotransferase
Equation: quercetin 3,3'-bissulfate + 3'-phosphoadenylyl sulfate = quercetin 3,3',7-trissulfate + adenosine 3',5'-bisphosphate + H(+)
Left side:
- quercetin 3,3'-bissulfate [quercetin 3,3'-bissulfate(3−)]: CHEBI:58305; formula C15H7O13S2, charge -3; SMILES O=c1c(OS(=O)(=O)[O-])c(-c2ccc(O)c(OS(=O)(=O)[O-])c2)oc2cc([O-])cc(O)c12
- 3'-phosphoadenylyl sulfate [3'-phosphonato-5'-adenylyl sulfate(4−)]: CHEBI:58339; formula C10H11N5O13P2S, charge -4; SMILES Nc1ncnc2c1ncn2[C@@H]1O[C@H](COP(=O)([O-])OS(=O)(=O)[O-])[C@@H](OP(=O)([O-])[O-])[C@H]1O
Right side:
- quercetin 3,3',7-trissulfate [quercetin 3,3',7-trissulfate(4−)]: CHEBI:77984; formula C15H6O16S3, charge -4; SMILES O=c1c(OS(=O)(=O)[O-])c(-c2ccc(O)c(OS(=O)(=O)[O-])c2)oc2cc(OS(=O)(=O)[O-])cc([O-])c12
- adenosine 3',5'-bisphosphate [adenosine 3',5'-bismonophosphate(4−)]: CHEBI:58343; formula C10H11N5O10P2, charge -4; SMILES Nc1ncnc2c1ncn2[C@@H]1O[C@H](COP(=O)([O-])[O-])[C@@H](OP(=O)([O-])[O-])[C@H]1O
- H(+) [hydron]: CHEBI:15378; formula H, charge 1; SMILES [H+]
Reaction SMILES (left to right): O=C1C2=C(C=C([O-])C=C2O)O/C(C2=CC=C(O)C(OS(=O)(=O)[O-])=C2)=C\1OS(=O)(=O)[O-].NC1=NC=NC2=C1N=CN2[C@@H]1O[C@H](COP(=O)([O-])OS(=O)(=O)[O-])[C@@H](OP(=O)([O-])[O-])[C@H]1O>>O=C1C2=C([O-])C=C(OS(=O)(=O)[O-])C=C2O/C(C2=CC(OS(=O)(=O)[O-])=C(O)C=C2)=C\1OS(=O)(=O)[O-].NC1=NC=NC2=C1N=CN2[C@@H]1O[C@H](COP(=O)([O-])[O-])[C@@H](OP(=O)([O-])[O-])[C@H]1O.[H+]
Status: approved, chemically balanced.
Gene Ontology function: GO:0047367 quercetin-3,3'-bissulfate 7-sulfotransferase activity
Cross-references: MetaCyc 2.8.2.28-RXN; KEGG R03289
Comment: Published in: Varin, L. Enzymatic synthesis of sulfated flavonoids in Flaveria spp. Bull. Liaison-Groupe Polyphenols 14 (1988) 248–257.
